m-toluate (cpd04449) in ModelSEED biochemistry

formula C8H7O2, charge -1, mass 135.0; SMILES Cc1cccc(C(=O)[O-])c1; InChIKey GPSDUZXPYCFOSQ-UHFFFAOYSA-M

Synonyms: 3-methylbenzoate; 3-toluate; 3-toluenecarboxylate; m-toluic acid; beta-Bethylbenzoic acid; m-Methylbenzoate; m-Toluic Acid; m-Toluylic acid

KEGG C07211; MetaCyc CPD-8775; BiGG m_tol

Formed in:
- H2O + NADP + m-Tolualdehyde => NADPH + 2 H+ + m-toluate (rxn03935, EC 1.2.1.28, 1.2.1.7)
- H2O + NAD + m-Tolualdehyde => NADH + 2 H+ + m-toluate (rxn12781, EC 1.2.1.7)
Consumed in:
- NADH + O2 + H+ + m-toluate => NAD + 1,2-Dihydroxy-3-methylcyclohexa-3,5-dienecarboxylate (rxn03936, EC 1.14.12.-)